Organism: Blochmanniella pennsylvanica (strain BPEN)

Sub-pathway: pyridoxine 5'-phosphate from D-erythrose 4-phosphate
Step 2 of 5: Erythronate-4-phosphate dehydrogenase, gene pdxB (BPEN_513), UniProt Q492H2, EC 1.1.1.290
  4-phospho-D-erythronate + NAD(+) = (R)-3-hydroxy-2-oxo-4-phosphooxybutanoate + NADH + H(+) [RHEA:18829]
  Location: Cytoplasm
  Function: Catalyzes the oxidation of erythronate-4-phosphate to 3-hydroxy-2-oxo-4-phosphonooxybutanoate.
  Evidence for the pathway: by sequence model
Step 3 of 5: Phosphoserine aminotransferase, gene serC (BPEN_394), UniProt Q492S5, EC 2.6.1.52
  O-phospho-L-serine + 2-oxoglutarate = 3-phosphooxypyruvate + L-glutamate [RHEA:14329]
  4-(phosphooxy)-L-threonine + 2-oxoglutarate = (R)-3-hydroxy-2-oxo-4-phosphooxybutanoate + L-glutamate [RHEA:16573]
  Cofactors: pyridoxal 5'-phosphate
  Location: Cytoplasm
  Function: Catalyzes the reversible conversion of 3-phosphohydroxypyruvate to phosphoserine and of 3-hydroxy-2-oxo-4-phosphonooxybutanoate to phosphohydroxythreonine.
  Evidence for the pathway: by sequence model
Step 5 of 5: Pyridoxine 5'-phosphate synthase, gene pdxJ (BPEN_559), UniProt Q492D2, EC 2.6.99.2
  3-amino-2-oxopropyl phosphate + 1-deoxy-D-xylulose 5-phosphate = pyridoxine 5'-phosphate + phosphate + 2 H2O + H(+) [RHEA:15265]
  Location: Cytoplasm
  Evidence for the pathway: by sequence model

Pathway: pyridoxine 5'-phosphate biosynthesis (cofactor biosynthesis) in Blochmanniella pennsylvanica (strain BPEN).
